N(7)-methylguanine-tRNA biosynthesis in Bradyrhizobium diazoefficiens (strain JCM 10833 / BCRC 13528 / IAM 13628 / NBRC 14792 / USDA 110)

Class: tRNA modification

Member: tRNA (guanine-N(7)-)-methyltransferase, gene trmB (bll0788), UniProt Q89WA4, EC 2.1.1.33
  guanosine(46) in tRNA + S-adenosyl-L-methionine = N(7)-methylguanosine(46) in tRNA + S-adenosyl-L-homocysteine [RHEA:42708]
  Evidence for the pathway: by sequence model
